Reactions and enzymes of one metabolic pathway
1. 2-dehydro-3-deoxy-D-gluconate + NAD+ = (4S)-4,6-dihydroxy-2,5-dioxohexanoate + NADH + H+
   enzyme: 2-deoxy-D-gluconate 3-dehydrogenase (EC 1.1.1.125); 2-dehydro-3-deoxy-D-gluconate 5-dehydrogenase (EC 1.1.1.127) [Escherichia coli K-12 kduD; Bacillus subtilis subsp. subtilis str. 168 kduD]
   note: natural substrates
   ids: KEGG R01542; MetaCyc 1.1.1.127-RXN; BRENDA BR29193
2. ATP + 2-dehydro-3-deoxy-D-gluconate = ADP + 2-dehydro-3-deoxy-6-phospho-D-gluconate
   enzyme: 2-dehydro-3-deoxyglucono/galactono-kinase (EC 2.7.1.178); 2-dehydro-3-deoxygluconokinase (EC 2.7.1.45) [Escherichia coli K-12 kdgK; Bacillus subtilis subsp. subtilis str. 168 kdgK]; dehydrogluconokinase (EC 2.7.1.13)
   note: natural substrates
   ids: KEGG R01541; MetaCyc DEOXYGLUCONOKIN-RXN; SABIO-RK 1705; BRENDA BR47415
3. 4-deoxy-L-threo-5-hexosulose-uronate = 5-dehydro-4-deoxy-D-glucuronate
   enzyme: no enzyme assigned; spontaneous reaction (EC 0.0.0.0)
   note: natural substrates
   ids: MetaCyc RXN-16475; BRENDA BR53483
4. 2-dehydro-3-deoxy-6-phospho-D-gluconate = pyruvate + D-glyceraldehyde 3-phosphate
   enzyme: 2-dehydro-3-deoxy-phosphogluconate aldolase (EC 4.1.2.14) [Escherichia coli K-12 eda; Bacillus subtilis subsp. subtilis str. 168 kdgA]; 2-dehydro-3-deoxyglucarate aldolase (EC 4.1.2.20) [Escherichia coli K-12 garL]; 2-dehydro-3-deoxy-D-gluconate aldolase (EC 4.1.2.51) [Escherichia coli K-12 yagE]; 2-dehydro-3-deoxy-phosphogluconate/2-dehydro-3-deoxy-6-phosphogalactonate aldolase (EC 4.1.2.55)
   note: natural substrates
   ids: KEGG R05605; MetaCyc KDPGALDOL-RXN; BRENDA BR345,BS416125
5. 5-dehydro-4-deoxy-D-glucuronate = 3-deoxy-D-glycero-2,5-hexodiulosonate
   enzyme: 5-dehydro-4-deoxy-D-glucuronate isomerase (EC 5.3.1.17) [Escherichia coli K-12 kduI; Bacillus subtilis subsp. subtilis str. 168 kduI]
   note: natural substrates
   ids: KEGG R04383; MetaCyc 5.3.1.17-RXN; BRENDA BR226
Gene names in square brackets are Swiss-Prot proteins with that EC number.

Pathway: 4-deoxy-L-threo-hex-4-enopyranuronate degradation (MetaCyc pathway; reactions matched in BKMS-react)